A compound

[Properties]
* Sequence: Gly Ile Ile Asn Thr Leu Gln Lys Tyr Tyr Cys Arg Val Arg Gly Gly Arg Cys Ala Val Leu Ser Cys Leu Pro Lys Glu Glu Gln Ile Gly Lys Cys Ser Thr Arg Gly Arg Lys Cys Cys Arg Arg Lys Lys (Disulfide bridge: 11-40; 18-33; 23-41)
* Type: Peptide
* Organism: Homo sapiens

[Classification]
* Bioactive peptides > Others > Microbicidal and cytotoxic peptide

Name of this compound: Defensin beta-3
KEGG compound C16061

[Cross-references]
* PubChem: 47205371
* ChEBI: 80283
* J-GLOBAL: J2.797.090G
